PHO8 (SGD:S000002889)
Organism: Saccharomyces cerevisiae S288C
Type: Gene Ontology causal activity model

Annotated activities:
- PHO8 has alkaline phosphatase activity [direct assay: PMID 8499492]
- PHO8 acts in nicotinamide nucleotide metabolic process [mutant phenotype: PMID 21349851]
- PHO8 has zinc ion binding [automatically integrated combinatorial: PMID 30358795]
Other statements:
- PHO8 (located in fungal-type vacuole membrane) [high throughput direct assay: PMID 26928762]